MIBiG BGC0000291: A54145

Organism: Streptomyces fradiae (NCBI taxon 1906)
Biosynthetic class: NRPS, Type I
Locus: DQ118863.1
Annotation: completeness unknown, quality questionable.

Compounds
- A54145: bioactivity: antibacterial

Assembly line
Modules named Unk have no recorded position, so they may be out of order or listed twice.
Module Unk01 on lptA (NRPS type1): adenylation selecting tryptophan [Structure-based inference [doi:10.1007/s10295-005-0028-5]]
Module Unk02 on lptA (NRPS type1): adenylation selecting glutamic acid [Structure-based inference [doi:10.1007/s10295-005-0028-5]]
Module Unk03 on lptA (NRPS type1): adenylation selecting asparagine, 3-hydroxyasparagine [Structure-based inference; Knock-out studies]
Module Unk04 on lptA (NRPS type1): adenylation selecting threonine [Structure-based inference [doi:10.1007/s10295-005-0028-5]]
Module Unk05 on lptA (NRPS type1): adenylation selecting glycine [Structure-based inference [doi:10.1007/s10295-005-0028-5]]
Module Unk06 on lptB (NRPS type1): adenylation selecting alanine [Structure-based inference [doi:10.1007/s10295-005-0028-5]]
Module Unk07 on lptB (NRPS type1): adenylation selecting aspartic acid [Structure-based inference [doi:10.1007/s10295-005-0028-5]]
Module Unk08 on lptC (NRPS type1): adenylation selecting lysine [Structure-based inference [doi:10.1007/s10295-005-0028-5]]
Module Unk09 on lptC (NRPS type1): adenylation selecting aspartic acid, 3-hydroxyaspartic acid, 3-methoxyaspartic acid [Structure-based inference; Knock-out studies]
Module Unk10 on lptC (NRPS type1): adenylation selecting glycine [Structure-based inference [doi:10.1007/s10295-005-0028-5]]
Module Unk11 on lptC (NRPS type1): adenylation selecting asparagine [Structure-based inference [doi:10.1007/s10295-005-0028-5]]
Module Unk12 on lptD (NRPS type1): adenylation selecting 3R-methylglutamic acid, glutamic acid [Structure-based inference; Knock-out studies]
Module Unk13 on lptD (NRPS type1): adenylation selecting isoleucine, valine [Structure-based inference [doi:10.1007/s10295-005-0028-5]]

Genes, in cluster order
- AAZ23044.1: hypothetical protein
- AAZ23045.1: probable p-aminobenzoyl-glutamate transporter
- AAZ23046.1: probable histidine ammonia-lyase
- AAZ23047.1: transcriptional regulator. predicted role: regulatory
- AAZ23048.1: probable hydrolase. predicted role: biosynthetic, additional; domains PF00561, Abhydrolase_6
- AAZ23049.1: possible oxidoreductase. predicted role: biosynthetic, additional
- AAZ23050.1: hypothetical protein
- AAZ23051.1: probable sugar kinase. predicted role: biosynthetic, additional
- AAZ23052.1: probable dehydrogenase. predicted role: biosynthetic, additional; domain order PKS_KR
- AAZ23053.1: probable sugar isomerase
- AAZ23054.1: hypothetical protein
- AAZ23055.1: hypothetical protein. predicted role: biosynthetic, additional; domains PF00561, Abhydrolase_6
- AAZ23056.1: hypothetical protein
- AAZ23057.1: probable integral membrane protein
- AAZ23058.1: probable secreted protein
- AAZ23059.1: probable putative response regulator. predicted role: regulatory
- AAZ23060.1: probable sensor kinase. predicted role: regulatory
- AAZ23061.1: probable D-aminoacylase
- AAZ23062.1: possible permease
- AAZ23063.1: probable decarboxylase. predicted role: biosynthetic, additional; domains Orn_Arg_deC_N, Orn_DAP_Arg_deC
- AAZ23064.1: possible DNA-binding protein
- AAZ23065.1: hypothetical protein
- AAZ23066.1: hypothetical protein
- AAZ23067.1: hypothetical protein
- AAZ23068.1: hypothetical protein
- AAZ23069.1: hypothetical protein
- AAZ23070.1: possible response regulator. predicted role: regulatory
- AAZ23071.1: possible sensor kinase. predicted role: regulatory
- AAZ23072.1: hypothetical protein. predicted role: transport
- AAZ23073.1: hypothetical protein
- lptEF (AAZ23074.1): acyl-CoA ligase. predicted role: biosynthetic; domain order CAL_domain - PP-binding
- lptA (AAZ23075.1): peptide synthetase. predicted role: biosynthetic; domain order Condensation_Starter - AMP-binding - PCP - Condensation_LCL - AMP-binding - PCP - Epimerization - Condensation_DCL - AMP-binding - PCP - Condensation_LCL - AMP-binding - PCP - Condensation_LCL - AMP-binding - nMT - PCP
- lptB (AAZ23076.1): peptide synthetase. predicted role: biosynthetic; domain order Condensation_DCL - AMP-binding - PCP - Condensation_LCL - AMP-binding - PCP
- lptC (AAZ23077.1): peptide synthetase. predicted role: biosynthetic; domain order Condensation_LCL - AMP-binding - PCP - Epimerization - TIGR01720 - Cglyc - AMP-binding - PCP - Condensation_LCL - AMP-binding - PCP - Condensation_LCL - AMP-binding - PCP - Epimerization - TIGR01720
- lptD (AAZ23078.1): peptide synthetase. predicted role: biosynthetic; domain order NRPS-COM_Nterm - Condensation_DCL - AMP-binding - PCP - Condensation_LCL - AMP-binding - PCP - Thioesterase
- lptG (AAZ23079.1): hypothetical protein. predicted role: biosynthetic, additional
- lptH (AAZ23080.1): possible thioesterase. predicted role: biosynthetic, additional; domains PF00561, Abhydrolase_6
- lptJ (AAZ23081.1): hypothetical protein. predicted role: biosynthetic, additional; domain order TauD
- lptK (AAZ23082.1): possible O-methyltransferase
- lptL (AAZ23083.1): possible hydrolase. predicted role: biosynthetic, additional; domain order TauD
- lptM (AAZ23084.1): possible ABC transporter. predicted role: transport
- lptN (AAZ23085.1): possible ABC transporter permease. predicted role: transport
- lptP (AAZ23086.1): hypothetical protein. predicted role: other
- lptI (AAZ23087.1): possible methyltransferase
- AAZ23088.1: possible regulator. predicted role: regulatory
- AAZ23089.1: hypothetical protein
- AAZ23090.1: hypothetical protein
- AAZ23091.1: possible transposase
- AAZ23092.1: possible protein kinase. predicted role: regulatory
- AAZ23093.1: hypothetical protein
- AAZ23094.1: possible transposase. predicted role: other
- AAZ23095.1: possible DNA helicase
- AAZ23096.1: hypothetical protein
- AAZ23097.1: hypothetical protein
- AAZ23098.1: hypothetical protein
- AAZ23099.1: probable transposase. predicted role: other
- AAZ23100.1: hypothetical protein
- AAZ23101.1: possible transposase. predicted role: other
- AAZ23102.1: possible transposase. predicted role: other
- AAZ23103.1: hypothetical protein

References: PMID 16208464, doi:10.1007/s10295-005-0028-5